Omite
Danio rerio, Comparative Toxicogenomics Database, MeSH C002771

Interactions in context:
- Omite inhibits the reaction [[6-fluorotestosterone co-treated with Norgestrel] binds to and results in increased activity of AR protein] (PMID 33049310)
- Omite binds to and results in increased activity of ESR1 protein (PMID 33049310)
- Omite binds to and results in increased activity of ESR2A protein (PMID 33049310)
- Omite binds to and results in increased activity of ESR2B protein (PMID 33049310)
- Omite binds to and results in increased activity of PPARG protein (PMID 33049310)
- Omite binds to and results in increased activity of THRAA protein (PMID 33049310)
